A KEGG ortholog group

Functional classification
KEGG Orthology (KO) > Not Included in Pathway or Brite > Unclassified: metabolism > Energy metabolism

The ortholog described above: ferredoxin
KEGG ortholog K05524
Symbol: fdxA

Genes in model organisms
Pseudomonas aeruginosa PAO1: PA2715, fdxA

Cross-references
COG: COG1146
